AMP biosynthesis via salvage pathway in Escherichia coli O157:H7 (strain EC4115 / EHEC)

Class: Purine metabolism

Sub-pathway: AMP from adenine
Step 1 of 1: Adenine phosphoribosyltransferase, gene apt (ECH74115_0559), UniProt B5Z3X9, EC 2.4.2.7
  AMP + diphosphate = 5-phospho-alpha-D-ribose 1-diphosphate + adenine [RHEA:16609]
  Location: Cytoplasm
  Evidence for the pathway: by sequence model
